MNXR201820: reaction in the MetaNetX namespace

Reaction: reduced [NADPH--hemoprotein reductase] (MNXM1090405) + proatranorin IV (MNXM1377806) + O2 (MNXM735438) = oxidized [NADPH--hemoprotein reductase] (MNXM1090406) + atranorin (MNXM747465) + 2 H2O (WATER)
Not balanced or not checked.
Compounds:
- reduced [NADPH--hemoprotein reductase] (MNXM1090405; rheaG:11964)
- proatranorin IV (MNXM1377806; chebi:192556), C19H20O8, charge 0, SMILES COC(=O)C1=C(O)C(C)=C(OC(=O)C2=C(O)C(CO)=C(O)C=C2C)C=C1C
- O2 (MNXM735438; chebi:15379), O2, charge 0, SMILES O=O
- oxidized [NADPH--hemoprotein reductase] (MNXM1090406; rheaG:11965)
- atranorin (MNXM747465; chebi:144119), C19H18O8, charge 0, SMILES COC(=O)C1=C(O)C(C)=C(OC(=O)C2=C(O)C(C=O)=C(O)C=C2C)C=C1C
- H2O (WATER; mnx:WATER), H2O, charge 0, SMILES [H]O[H]

The same reaction in each source database:
- Rhea 72931: proatranorin IV + reduced [NADPH--hemoprotein reductase] + O2 = atranorin + oxidized [NADPH--hemoprotein reductase] + 2 H2O + H(+)
